An enzyme

Reaction
* Preferential cleavage of bonds with hydrophobic residues at P1, P2 and P3' and a small residue at P1' in substrates of 5-15 residues

The enzyme described above: thimet oligopeptidase
EC 3.4.24.15
Class: Hydrolases > Acting on peptide bonds (peptidases) > Metalloendopeptidases
Also called: Pz-peptidase; soluble metalloendopeptidase; endo-oligopeptidase A; tissue-endopeptidase degrading collagenase-synthetic-substrate

Comment
* Thiol compounds activate at low concentrations. Type example of peptidase family M3.

Orthologs
* thimet oligopeptidase (THOP1, K01392): human THOP1; Arabidopsis AT1G67690

History
* EC 3.4.24.15 created 1984 (EC 3.4.22.19 created 1989 and EC 3.4.99.31 created 1978 both incorporated 1992)

References
* Cicilini MA et al. Endooligopeptidase A activity in rabbit heart: generation of enkephalin from enkephalin containing peptides. Peptides 9:945-55 (1988) PMID:3244563
* Orlowski M et al. Endopeptidase 24.15 from rat testes. Isolation of the enzyme and its specificity toward synthetic and natural peptides, including enkephalin-containing peptides. Biochem J 261:951-8 (1989) PMID:2803255
* Barrett AJ and Brown MA. Chicken liver Pz-peptidase, a thiol-dependent metallo-endopeptidase. Biochem J 271:701-6 (1990) PMID:2123097
* Pierotti A et al. Molecular cloning and primary structure of rat testes metalloendopeptidase EC 3.4.24.15. Biochemistry 29:10323-9 (1990) PMID:2261476
* Tisljar U and Barrett AJ. Thiol-dependent metallo-endopeptidase characteristics of Pz-peptidase in rat and rabbit. Biochem J 267:531-3 (1990) PMID:2185743
